Regulon: Rv1395 regulon
Organism: Mycobacterium tuberculosis H37Rv
Source: CoryneRegNet 7
Regulator gene: HTH-type transcriptional regulator

Activated targets (1):
- Rv1395, HTH-type transcriptional regulator: site GAAGCCGTC, experimental (Minch et al. 2015), PMID 25581030
